Staurosporine
Cavia porcellus, Comparative Toxicogenomics Database, MeSH D019311

Interactions in context:
- Staurosporine inhibits the reaction [TAC1 protein results in increased secretion of Adenosine Triphosphate] (PMID 20736509)
